B3GNT4: pathway-derived functional interactions
Reactome functional interaction network. Organism: Homo sapiens.

- B3GNT4 acts on [catalysis] ACAN, FMOD, KERA, LUM, MUC1, MUC12, MUC13, MUC15, MUC16, MUC17, MUC19, MUC2, MUC20, MUC21, MUC3A, MUC3B, MUC4, MUC5AC, MUC5B, MUC6, MUC7, MUCL1, OGN, OMD, PRELP.